Neohesperidin (cpd06698) in ModelSEED biochemistry

formula C28H34O15, charge 0, mass 610.0; SMILES COc1ccc([C@@H]2CC(=O)c3c(O)cc(O[C@@H]4O[C@H](CO)[C@@H](O)[C@H](O)C4O[C@H]4O[C@@H](C)[C@H](O)[C@@H](O)[C@H]4O)cc3O2)cc1O; InChIKey ARGKVCXINMKCAZ-VMUFPGRYSA-N

Synonyms: Hesperetin 7-O-neohesperidoside

KEGG C09806; MetaCyc CPD-7074

Formed in:
- UDP-L-rhamnose + Hesperetin 7-O-glucoside <=> UDP + H+ + Neohesperidin (rxn07812, EC 2.4.1.236)
- Naringin => Neohesperidin (rxn07815)
- UDP-L-rhamnose + hesperitin-7-O-beta-D-glucoside <=> UDP + H+ + Neohesperidin (rxn24428, EC 2.4.1.-)